PITX2 plays an oncogenic role in LUAD by transcriptionally regulating WNT3A and thus activating Wnt/Beta-catenin pathway
PITX2 enhances progression of lung adenocarcinoma by transcriptionally regulating WNT3A and activating Wnt/β-catenin signaling pathway. Jing Luo, et al. Cancer Cell Int. 2019;19:96. PMC6460850, F7

PITX2 plays an oncogenic role in LUAD by transcriptionally regulating WNT3A and thus activating Wnt/β-catenin pathway. And the function of PITX2 can be inhibited by miR-140-5p

Automatic matches of the figure's words to Homo sapiens gene names (unchecked): WNT7B, WNT16, WNT2, WNT3, WNT4, WNT1, WNT3A, WNT8A, WNT5A, WNT6, WNT7A, WNT2B, WNT8B, WNT10B, WNT11, PITX2, WNT9B, WNT10A, WNT5B, WNT9A
